Caption: Proposed non-photic and photoperiodic pathways that control pupal diapause in the Chinese tussar moth, Antheraea pernyi (Lepidoptera: Saturniidae). Both pathways are based on circadian clock-driven regulation of arylalkylamine N-acetyltransferase (aaNAT) as an endocrine conjunct between the clock and the secretagogue prothoracicotropic hormone (PTTH). The non-photic pathway responds to temperature rather than light. In the photoperiodic pathway (right), long-day (LD) conditions prevent or terminate diapause, whereas short-day (SD) conditions induce or maintain diapause. In both the non-photic and photoperiodic pathways, metamorphosis is driven by 20-hydroxyecdysone derived from 20C monooxygenation of ecdysone (E) secreted by the prothoracic gland (PTG) under stimulation by PTTH released from dorsolateral neurosecretory cells colocalized with circadian clock neurons. The clock operates based on an interlocked transcription/translation coupled negative feedback loop consisting of the genes period, timeless, cycle, clock, vrille, PAR domain protein 1, cryptochrome, double-time, clockwork orange, sgg, and lark. The clock neurons are equipped with a melatonin-synthesizing enzyme complex such as aaNAT and hydroxyindole-O-methyltransferase as well as their substrate indoleamines. aaNAT is a clock-controlled gene that has cis element enhancer E-boxes in its upstream promotor region, which is where the cycle/Clock (cyc/Clk) heterodimer binds. This machinery synthesizes melatonin from 5-hydroxytryptamine (5HT; serotonin). In the photoperiodic pathway, aaNAT transcription under circadian control is stimulated at night and under long-day conditions. PTTH-secreting cells express melatonin receptor type 2 (MT2). Melatonin binding to this receptor opens Ca2+ channels in the cell membrane, which increases the intercellular Ca2+ concentration. The influx of Ca2+ activates protein kinase C (PKC) for the phosphorylation of Rab8, which in turn drives exocytosis of secretary granules containing PTTH to the hemocoel. The released PTTH stimulates the PTG to release ecdysone, a prohormone of the molting hormone 20-hydroxyecdysone (20E). 20E makes peripheral cells commit to metamorphosis or apoptosis. Under short-day conditions, the aaNAT transcription level is low, and therefore, melatonin synthesis is also low, which results in the activation of 5HT receptor type B, which opens the endocrine switch, resulting in the induction or maintenance of diapause. In the temperature-based pathway (left), diapause is terminated after about 2 months of exposure to low temperatures. This process is likely independent of the photoperiodic process, and it is possible that another type of aaNAT, aaNATB, is expressed in clock neurons and another type of 5HTR, 5HTRA (=5HTR1A), is expressed in PTTH-secreting cells. How this pathway increases or decreases aaNAT expression under a particular photoperiod or temperature remains unknown, and it is difficult to solve multi-oscillator equations due to the large numbers of genes and proteins involved.
Paper: Circadian and Neuroendocrine Basis of Photoperiodism Controlling Diapause in Insects and Mites: A Review. Makio Takeda, et al. Front Physiol. 2022;13:867621. PMC9257128, F1
Pathway figure: Circadian and Neuroendocrine Basis of Photoperiodism Controlling Diapause in Insects and Mites: A Review
